Prunasin and Amygdalin Biosynthesis (PW125983)

Organism: Arabidopsis thaliana
Category: Metabolic

Description
Prunasin and amygdalin are cyanogenic glucosides, chemical compounds that can release toxic hydrogen cyanide after animal ingestion as a chemical defence. These compounds are also responsible for the bitter taste in many seeds, such as almonds, peaches or apples. Prunasin is transformed into amygdalin during fruit ripening. Cyanogenic glycosides are typically derived from amino acids, such as phenylalanine. This pathway involves the conversion of phenylalanine into prunasin and amygdalin by the enzyme L-phenylalanine N-monooxygenase (CYP79A2) and some other enzymes in the Arabidopsis thaliana species

Proteins
Reductase

Genes in the diagram
CYP79A2

Compounds and other labels in the diagram
Amygdalin; Carbon dioxide; Hydrogen; L-Phenylalanine; Oxygen; Phenylacetaldehyde; Prunasin; Uridine 5'-diphosphate; Water

References
PMID 10799553, PMID 18192442, PMID 0651646, PMID 28286729, PMID 32688778